An enzyme

[Reaction]
* N,N-dimethyl-1,4-phenylenediamine + aniline + 2 NADP+ = 4-(dimethylamino)azobenzene + 2 NADPH + 2 H+

[Reactions in KEGG]
* N,N-Dimethyl-1,4-phenylenediamine + Aniline + 2 NADP+ <=> para-(Dimethylamino)azobenzene + 2 NADPH + 2 H+ (R05711)

[Substrates]
* N,N-dimethyl-1,4-phenylenediamine; aniline; NADP+

[Products]
* 4-(dimethylamino)azobenzene; NADPH; H+

This enzyme is azobenzene reductase.
EC 1.7.1.6
Class: Oxidoreductases > Acting on other nitrogenous compounds as donors > With NAD+ or NADP+ as acceptor
Systematic name: N,N-dimethyl-1,4-phenylenediamine, aniline:NADP+ oxidoreductase
Also called: new coccine (NC)-reductase; NC-reductase; azo-dye reductase; orange II azoreductase; NAD(P)H:1-(4'-sulfophenylazo)-2-naphthol oxidoreductase; orange I azoreductase; azo reductase; azoreductase; nicotinamide adenine dinucleotide (phosphate) azoreductase; NADPH2-dependent azoreductase; dimethylaminobenzene reductase; p-dimethylaminoazobenzene azoreductase; dibromopropylaminophenylazobenzoic azoreductase; N,N-dimethyl-4-phenylazoaniline azoreductase; p-aminoazobenzene reductase; methyl red azoreductase; NADPH2:4-(dimethylamino)azobenzene oxidoreductase

[Comment]
* The reaction occurs in the reverse direction to that shown above. Other azo dyes, such as Methyl Red, Rocceline, Solar Orange and Sumifix Black B can also be reduced [2].

[Orthologs]
* azobenzene reductase (azr, K03206)

[History]
* EC 1.7.1.6 created 1961 as EC 1.6.6.7, transferred 2002 to EC 1.7.1.6

[References]
* MUELLER GC and MILLER JA. The reductive cleavage of 4-dimethylaminoazobenzene by rat liver; the intracellular distribution of the enzyme system and its requirement for triphosphopyridine nucleotide. J Biol Chem 180:1125-36 (1949) PMID:18139207
* Suzuki Y et al. Molecular cloning and characterization of the gene coding for azoreductase from Bacillus sp. OY1-2 isolated from soil. J Biol Chem 276:9059-65 (2001) PMID:11134015
